Zeaxanthin (cpd03637) in ModelSEED biochemistry

formula C40H56O2, charge 0, mass 568.0; SMILES CC1=C(/C=C/C(C)=C/C=C/C(C)=C/C=C/C=C(C)/C=C/C=C(C)/C=C/C2=C(C)C[C@@H](O)CC2(C)C)C(C)(C)C[C@H](O)C1; InChIKey JKQXZKUSFCKOGQ-QAYBQHTQSA-N

Synonyms: (3R,3'R)-beta,beta-carotene-3,3'-diol; (3R,3'R)-dihydroxy-beta,beta-carotene; all-trans-beta-carotene-3,3'-diol; all-trans-zeaxanthin; anchovyxanthin; beta,beta-carotene-3,3'-diol

KEGG C06098; MetaCyc CPD1F-130; ChEBI 27547; BiGG zeax

Formed in:
- O2- + beta-Carotene => Zeaxanthin (rxn02707, EC 1.14.13.-)
- L-Ascorbate + H+ + Antheraxanthin <=> H2O + Dehydroascorbate + Zeaxanthin (rxn04963, EC 1.10.99.3)
- beta-Cryptoxanthin => Zeaxanthin (rxn07390, EC 1.14.13.-, 1.14.13.129)
- Thermozeaxanthin-13 => Zeaxanthin (rxn07422)
- Thermozeaxanthin-15 => Zeaxanthin (rxn07423)
- Thermozeaxanthin-17 => Zeaxanthin (rxn07424)
- 2 NADH + 2 O2 + 2 H+ + beta-Carotene => 2 H2O + 2 NAD + Zeaxanthin (rxn16595, EC 1.14.13.129)
- 2 L-Ascorbate + 2 H+ + Violaxanthin <=> 2 H2O + 2 Dehydroascorbate + Zeaxanthin (rxn23449, EC 1.10.99.3)
- NADH + O2 + H+ + beta-Cryptoxanthin => H2O + NAD + Zeaxanthin (rxn28387, EC 1.14.13.129)
- beta-Carotene => Zeaxanthin (rxn30998)
- 2 H2O + beta-Carotene <=> 4 H+ + Zeaxanthin (rxn32018)
- NADPH + O2 + H+ + beta-Cryptoxanthin => H2O + NADP + Zeaxanthin (rxn34638)
- O2 + beta-Cryptoxanthin + Donor-H2 <=> H2O + Zeaxanthin + Acceptor (rxn38450, EC 1.14.13.129)
- 2 O2 + 4 H+ + beta-Carotene + 4 Reduced-ferredoxins <=> 2 H2O + Zeaxanthin + 4 Oxidized-ferredoxins (rxn48309)
- O2 + 2 H+ + beta-Cryptoxanthin + 2 Reduced-ferredoxins <=> H2O + Zeaxanthin + 2 Oxidized-ferredoxins (rxn48405)
- L-Ascorbate + H+ + Antheraxanthin <=> H2O + Zeaxanthin + L-dehydroascorbate (rxn49433)
- O2 + 2 H+ + beta-Cryptoxanthin + 2 reduced [2Fe-2S]-[ferredoxin] <=> H2O + Zeaxanthin + 2 oxidized [2Fe-2S]-[ferredoxin] (rxn49949)
- 2 O2 + 4 H+ + beta-Carotene + 4 reduced [2Fe-2S]-[ferredoxin] <=> 2 H2O + Zeaxanthin + 4 oxidized [2Fe-2S]-[ferredoxin] (rxn49950)
- 2 L-Ascorbate + 2 H+ + Violaxanthin <=> 2 H2O + Zeaxanthin + 2 L-dehydroascorbate (rxn50070)
Consumed in:
- NADH + O2 + H+ + Zeaxanthin => H2O + NAD + Antheraxanthin (rxn04755, EC 1.14.13.90)
- NADPH + O2 + H+ + Zeaxanthin => H2O + NADP + Antheraxanthin (rxn04978, EC 1.14.13.90)
- Zeaxanthin => Adonixanthin (rxn07402)
- 2 UDP-glucose + Zeaxanthin <=> 2 UDP + 2 H+ + Zeaxanthin diglucoside (rxn07405, EC 2.4.1.276)
- Zeaxanthin <=> Thermozeaxanthin (rxn07411)
- Zeaxanthin => Caloxanthin (rxn07632)
- 2 O2 + Zeaxanthin => Crocetin dialdehyde + 2 (3S)-3-Hydroxycyclocitral (rxn16445, EC 1.13.11.84, 1.14.99.42)
- Zeaxanthin + UDP-GLUCOSE <=> UDP + H+ + zeaxanthin-beta-D-glucoside (rxn21024, EC 2.4.1.276)
- Zeaxanthin + 2 UDP-GLUCOSE <=> 2 UDP + 2 H+ + Zeaxanthin diglucoside (rxn22638, EC 2.4.1.276)
- 2 O2 + 2 H+ + Zeaxanthin + 2 NADH-P-OR-NOP <=> 2 H2O + Violaxanthin + 2 NAD-P-OR-NOP (rxn23458, EC 1.14.13.90)
- 2 NADH + 2 O2 + 2 H+ + Zeaxanthin => 2 H2O + 2 NAD + (3R)-11-cis-3-hydroxyretinal + (3R)-all-trans-3-hydroxyretinal (rxn23613, EC 1.14.13.-)
- 2 O2 + Zeaxanthin => 2 3-hydroxy-9-apo-beta-caroten-9-one + 4,9-dimethyldodeca-2,4,6,8,10-pentaene-1,12-dial (rxn24498, EC 1.14.99.-)
- O2 + H+ + Zeaxanthin + NADH-P-OR-NOP <=> H2O + Antheraxanthin + NAD-P-OR-NOP (rxn24540, EC 1.14.13.90)
- O2 + Zeaxanthin + Donor-H2 <=> H2O + 2 H+ + Adonixanthin + Acceptor (rxn24673, EC 1.14.99.-)
- NADPH + O2 + Zeaxanthin => NADP + Antheraxanthin (rxn30818)
- NADH + O2 + Zeaxanthin => NAD + Antheraxanthin (rxn30935)
- UDP-glucose + Zeaxanthin <=> UDP + H+ + zeaxanthin-beta-D-glucoside (rxn37024, EC 2.4.1.276)
- 2 NADPH + 2 O2 + 2 H+ + Zeaxanthin => 2 H2O + 2 NADP + Violaxanthin (rxn37186, EC 1.14.13.90)
- 2 NADH + 2 O2 + 2 H+ + Zeaxanthin => 2 H2O + 2 NAD + Violaxanthin (rxn37187, EC 1.14.13.90)
- O2 + Zeaxanthin => 11-cis-3-Hydroxyretinal + all-trans-3-Hydroxyretinal (rxn40069, EC 1.13.11.65)
- H2O + Zeaxanthin => L-Ascorbate + H+ + Antheraxanthin (rxn40893)
- NADH + O2 + H+ + Zeaxanthin => H2O + NAD + Caloxanthin (rxn41308)
- 2 O2 + 4 H+ + Zeaxanthin + 4 Reduced-ferredoxins <=> 2 H2O + Violaxanthin + 4 Oxidized-ferredoxins (rxn41442, EC 1.14.15.21)
- O2 + 2 H+ + Zeaxanthin + 2 Reduced-ferredoxins <=> H2O + Antheraxanthin + 2 Oxidized-ferredoxins (rxn43280)
- 2 O2 + Zeaxanthin + 2 Donor-H2 <=> 3 H2O + Adonixanthin + 2 Acceptor (rxn44884)
- 2 H2O + Zeaxanthin => 2 L-Ascorbate + 2 H+ + Violaxanthin (rxn45706, EC 1.23.5.1)
- 2 NADH + 2 O2 + 2 H+ + Zeaxanthin => 2 H2O + 2 NAD + Nostoxanthin (rxn47845)
- O2 + Zeaxanthin => (3S)-3-Hydroxycyclocitral + 3beta-hydroxy-8'-apo-beta-carotenal (rxn48013)
- O2 + Zeaxanthin => (3R)-11-cis-3-hydroxyretinal + (3R)-all-trans-3-hydroxyretinal (rxn48366)
- O2 + Zeaxanthin + Donor-H2 <=> H2O + Acceptor + 4-hydroxyzeaxanthin (rxn48422)
- O2 + 2 H+ + Zeaxanthin + 2 reduced [2Fe-2S]-[ferredoxin] <=> H2O + Antheraxanthin + 2 oxidized [2Fe-2S]-[ferredoxin] (rxn49595)
- 2 O2 + 4 H+ + Zeaxanthin + 4 reduced [2Fe-2S]-[ferredoxin] <=> 2 H2O + Violaxanthin + 4 oxidized [2Fe-2S]-[ferredoxin] (rxn50075)
- 2 O2 + 4 H+ + Zeaxanthin + 2 Donor-H2 <=> 3 H2O + Adonixanthin + 2 Sulfur-Acceptors (rxn54154)
- O2 + Zeaxanthin => 3-hydroxy-9-apo-beta-caroten-9-one + (3R)-3-hydroxy-10'-apo-beta-carotenal (rxn56464)